MNXR157279: MNXR87738

Reaction: CoA-cholest-4-en-3-one C3 side chain + FAD = CoA-20-ene-cholest-4-en-3-one C5 side chain + FADH2
Not balanced or not checked.

The same reaction in each source database:
- BiGG FADE282 (MNXR87738): Flavin adenine dinucleotide reduced + CoA-20-ene-cholest-4-en-3-one C5 side chain = Flavin adenine dinucleotide oxidized + CoA-cholest-4-en-3-one C3 side chain
